iAF1260b: Glycerophospholipid metabolism (part 2 of 2)
Organism: Escherichia coli str. K-12 substr. MG1655
227 reactions and 22 genes.
The model file names no subsystems; reactions are grouped by the subsystem or pathway that their identifiers have in BiGG, VMH, KEGG or MetaCyc, so a group may be only a fragment of its pathway.

- 2-Acyl-sn-glycero-3-phosphoglycerol (n-C16:1) + ATP + Hexadecenoate (n-C16:1) -> AMP + Phosphatidylglycerol (dihexadec-9-enoyl, n-C16:1) + Diphosphate in the cytosol. 2-acyl-glycerophospho-glycerol acyltransferase (n-C16:1), encoded by aas [b2836]. MetaNetX MNXR94775.
- 2-Acyl-sn-glycero-3-phosphoethanolamine (n-C16:1) + ATP + Hexadecenoate (n-C16:1) -> AMP + Phosphatidylethanolamine (dihexadec-9enoyl, n-C16:1) + Diphosphate in the cytosol. 2-acyl-glycerophospho-ethanolamine acyltransferase (n-C16:1), encoded by aas [b2836]. MetaNetX MNXR94761.
- 2-octadecanoyl-sn-glycerol 3-phosphate + H2O -> Glycerol 3-phosphate + 2 H+ + Octadecanoate (n-C18:0) in the cytosol. Lysophospholipase L2 (2-acylglycerophosphotidate, n-C18:0) (EC 3.1.1.5), encoded by pldB [b3825]. MetaNetX MNXR101167.
- 2-Acyl-sn-glycero-3-phosphoglycerol (n-C18:0) + ATP + Octadecanoate (n-C18:0) -> AMP + Phosphatidylglycerol (dioctadecanoyl, n-C18:0) + Diphosphate in the cytosol. 2-acyl-glycerophospho-glycerol acyltransferase (n-C18:0), encoded by aas [b2836]. MetaNetX MNXR94776.
- 2-Acyl-sn-glycero-3-phosphoethanolamine (n-C18:0) + ATP + Octadecanoate (n-C18:0) -> AMP + Phosphatidylethanolamine (dioctadecanoyl, n-C18:0) + Diphosphate in the cytosol. 2-acyl-glycerophospho-ethanolamine acyltransferase (n-C18:0) (EC 2.3.1.40), encoded by aas [b2836]. MetaNetX MNXR94762.
- 2-Acyl-sn-glycero-3-phosphoethanolamine (n-C12:0) + H2O -> Dodecanoate (n-C12:0) + Sn-Glycero-3-phosphoethanolamine + H+ in the cytosol. Lysophospholipase L2 (2-acylglycerophosphoethanolamine, n-C12:0), encoded by pldB [b3825]. MetaNetX MNXR101183.
- 2-Acyl-sn-glycero-3-phosphoethanolamine (n-C14:0) + H2O -> Sn-Glycero-3-phosphoethanolamine + H+ + Tetradecanoate (n-C14:0) in the cytosol. Lysophospholipase L2 (2-acylglycerophosphoethanolamine, n-C14:0), encoded by pldB [b3825]. MetaNetX MNXR101184.
- 2-Acyl-sn-glycero-3-phosphoethanolamine (n-C14:1) + H2O -> Sn-Glycero-3-phosphoethanolamine + H+ + Tetradecenoate (n-C14:1) in the cytosol. Lysophospholipase L2 (2-acylglycerophosphoethanolamine, n-C14:1), encoded by pldB [b3825]. MetaNetX MNXR101185.
- 2-Acyl-sn-glycero-3-phosphoethanolamine (n-C16:0) + H2O -> Sn-Glycero-3-phosphoethanolamine + H+ + Hexadecanoate (n-C16:0) in the cytosol. Lysophospholipase L2 (2-acylglycerophosphoethanolamine, n-C16:0) (EC 3.1.1.5), encoded by pldB [b3825]. MetaNetX MNXR101186.
- 2-Acyl-sn-glycero-3-phosphoethanolamine (n-C16:1) + H2O -> Sn-Glycero-3-phosphoethanolamine + H+ + Hexadecenoate (n-C16:1) in the cytosol. Lysophospholipase L2 (2-acylglycerophosphoethanolamine, n-C16:1), encoded by pldB [b3825]. MetaNetX MNXR101187.
- 2-Acyl-sn-glycero-3-phosphoethanolamine (n-C18:0) + H2O -> Sn-Glycero-3-phosphoethanolamine + H+ + Octadecanoate (n-C18:0) in the cytosol. Lysophospholipase L2 (2-acylglycerophosphoethanolamine, n-C18:0) (EC 3.1.1.5), encoded by pldB [b3825]. MetaNetX MNXR101188.
- 2-Acyl-sn-glycero-3-phosphoethanolamine (n-C18:1) + H2O -> Sn-Glycero-3-phosphoethanolamine + H+ + Octadecenoate (n-C18:1) in the cytosol. Lysophospholipase L2 (2-acylglycerophosphoethanolamine, n-C18:1), encoded by pldB [b3825]. MetaNetX MNXR101189.
- 2-Acyl-sn-glycero-3-phosphoglycerol (n-C12:0) + H2O -> Dodecanoate (n-C12:0) + Glycerophosphoglycerol + H+ in the cytosol. Lysophospholipase L2 (2-acylglycerophosphoglycerol, n-C12:0), encoded by pldB [b3825]. MetaNetX MNXR101190.
- 2-Acyl-sn-glycero-3-phosphoglycerol (n-C14:0) + H2O -> Glycerophosphoglycerol + H+ + Tetradecanoate (n-C14:0) in the cytosol. Lysophospholipase L2 (2-acylglycerophosphoglycerol, n-C14:0), encoded by pldB [b3825]. MetaNetX MNXR101191.
- 2-Acyl-sn-glycero-3-phosphoglycerol (n-C14:1) + H2O -> Glycerophosphoglycerol + H+ + Tetradecenoate (n-C14:1) in the cytosol. Lysophospholipase L2 (2-acylglycerophosphoglycerol, n-C14:1), encoded by pldB [b3825]. MetaNetX MNXR101192.
- 2-Acyl-sn-glycero-3-phosphoglycerol (n-C16:0) + H2O -> Glycerophosphoglycerol + H+ + Hexadecanoate (n-C16:0) in the cytosol. Lysophospholipase L2 (2-acylglycerophosphoglycerol, n-C16:0), encoded by pldB [b3825]. MetaNetX MNXR101193.
- 2-Acyl-sn-glycero-3-phosphoglycerol (n-C16:1) + H2O -> Glycerophosphoglycerol + H+ + Hexadecenoate (n-C16:1) in the cytosol. Lysophospholipase L2 (2-acylglycerophosphoglycerol, n-C16:1), encoded by pldB [b3825]. MetaNetX MNXR101194.
- 2-Acyl-sn-glycero-3-phosphoglycerol (n-C18:0) + H2O -> Glycerophosphoglycerol + H+ + Octadecanoate (n-C18:0) in the cytosol. Lysophospholipase L2 (2-acylglycerophosphoglycerol, n-C18:0), encoded by pldB [b3825]. MetaNetX MNXR101195.
- 2-Acyl-sn-glycero-3-phosphoglycerol (n-C18:1) + H2O -> Glycerophosphoglycerol + H+ + Octadecenoate (n-C18:1) in the cytosol. Lysophospholipase L2 (2-acylglycerophosphoglycerol, n-C18:1), encoded by pldB [b3825]. MetaNetX MNXR101196.
- H2O + Phosphatidylglycerophosphate (didodecanoyl, n-C12:0) -> Phosphatidylglycerol (didodecanoyl, n-C12:0) + Phosphate in the periplasm. Phosphatidylglycerol phosphate phosphatase (periplasm, n-C14:0) (EC 3.1.3.27), encoded by pgpA [b0418] or pgpB [b1278]. MetaNetX MNXR102560.
- 2 Phosphatidylglycerol (didodecanoyl, n-C12:0) <-> Cardiolipin (tetradodecanoyl, n-C12:0) + Glycerol in the periplasm. Cardiolipin synthase (periplasmic, n-C12:0), encoded by clsA [b1249] or clsB [b0789]. MetaNetX MNXR96781.
- Cardiolipin (tetradodecanoyl, n-C12:0) + H2O -> H+ + 1,2-didodecanoyl-sn-glycerol 3-phosphate + Phosphatidylglycerol (didodecanoyl, n-C12:0) in the periplasm. Cardiolipin hydrolase (periplasm, n-C12:0), no gene assigned. MetaNetX MNXR96774.
- H2O + 1,2-didodecanoyl-sn-glycerol 3-phosphate -> 1,2-Diacyl-sn-glycerol (didodecanoyl, n-C12:0) + Phosphate in the periplasm. Phosphatidate phosphatase (periplasmic, n-C12:0), encoded by pgpB [b1278]. MetaNetX MNXR102347.
- H2O + 1,2-didodecanoyl-sn-glycerol 3-phosphate -> 1-dodecanoyl-sn-glycerol 3-phosphate + Dodecanoate (n-C12:0) + H+ in the periplasm. Phospholipase A2 (phosphatidate, n-C12:0) (periplasm) (EC 3.1.1.4), encoded by pldA [b3821]. MetaNetX MNXR102989.
- 1-dodecanoyl-sn-glycerol 3-phosphate + H2O -> Dodecanoate (n-C12:0) + Glycerol 3-phosphate + H+ in the periplasm. Lysophospholipase L1 (2-acylglycerophosphotidate, n-C12:0) (periplasm) (EC 3.1.1.5), encoded by tesA [b0494]. MetaNetX MNXR101141.
- H2O + 1,2-didodecanoyl-sn-glycerol 3-phosphate -> 2-dodecanoyl-sn-glycerol 3-phosphate + Dodecanoate (n-C12:0) in the periplasm. Phospholipase A1 (phosphatidate, n-C12:0) (periplasm) (EC 3.1.1.32), encoded by pldA [b3821]. MetaNetX MNXR102967.
- H2O + Phosphatidylglycerol (didodecanoyl, n-C12:0) -> 1-Acyl-sn-glycero-3-phosphoglycerol (n-C12:0) + Dodecanoate (n-C12:0) + H+ in the periplasm. Phospholipase A2 (phosphatidylglycerol, n-C12:0) (periplasm), encoded by pldA [b3821]. MetaNetX MNXR103003.
- 1-Acyl-sn-glycero-3-phosphoglycerol (n-C12:0) + H2O -> Dodecanoate (n-C12:0) + Glycerophosphoglycerol + H+ in the periplasm. Lysophospholipase L1 (2-acylglycerophosphoglycerol, n-C12:0) (periplasm), encoded by tesA [b0494]. MetaNetX MNXR101155.
- Glycerophosphoglycerol + H2O -> Glycerol 3-phosphate + Glycerol + H+ in the periplasm. Glycerophosphodiester phosphodiesterase (Glycerophosphoglycerol) (EC 3.1.4.46), encoded by glpQ [b2239]. MetaNetX MNXR100413.
- 2 Phosphatidylglycerol (ditetradecanoyl, n-C14:0) <-> Cardiolipin (tetratetradecanoyl, n-C14:0) + Glycerol in the periplasm. Cardiolipin synthase (periplasmic, n-C14:0), encoded by clsB [b0789] or clsA [b1249]. MetaNetX MNXR96782.
- Cardiolipin (tetratetradecanoyl, n-C14:0) + H2O -> H+ + 1,2-ditetradecanoyl-sn-glycerol 3-phosphate + Phosphatidylglycerol (ditetradecanoyl, n-C14:0) in the periplasm. Cardiolipin hydrolase (periplasm, n-C14:0), no gene assigned. MetaNetX MNXR96775.
- H2O + 1,2-ditetradecanoyl-sn-glycerol 3-phosphate -> 1,2-Diacyl-sn-glycerol (ditetradecanoyl, n-C14:0) + Phosphate in the periplasm. Phosphatidate phosphatase (periplasmic, n-C14:0), encoded by pgpB [b1278]. MetaNetX MNXR102348.
- H2O + 1,2-ditetradecanoyl-sn-glycerol 3-phosphate -> 1-tetradecanoyl-sn-glycerol 3-phosphate + H+ + Tetradecanoate (n-C14:0) in the periplasm. Phospholipase A2 (phosphatidate, n-C14:0) (periplasm) (EC 3.1.1.4), encoded by pldA [b3821]. MetaNetX MNXR102990.
- 1-tetradecanoyl-sn-glycerol 3-phosphate + H2O -> Glycerol 3-phosphate + H+ + Tetradecanoate (n-C14:0) in the periplasm. Lysophospholipase L1 (2-acylglycerophosphotidate, n-C14:0) (periplasm) (EC 3.1.1.5), encoded by tesA [b0494]. MetaNetX MNXR101142.
- H2O + 1,2-ditetradecanoyl-sn-glycerol 3-phosphate -> 2-tetradecanoyl-sn-glycerol 3-phosphate + Tetradecanoate (n-C14:0) in the periplasm. Phospholipase A1 (phosphatidate, n-C14:0) (periplasm) (EC 3.1.1.32), encoded by pldA [b3821]. MetaNetX MNXR102968.
- H2O + Phosphatidylglycerol (ditetradecanoyl, n-C14:0) -> 1-Acyl-sn-glycero-3-phosphoglycerol (n-C14:0) + H+ + Tetradecanoate (n-C14:0) in the periplasm. Phospholipase A2 (phosphatidylglycerol, n-C14:0) (periplasm), encoded by pldA [b3821]. MetaNetX MNXR103004.
- 1-Acyl-sn-glycero-3-phosphoglycerol (n-C14:0) + H2O -> Glycerophosphoglycerol + H+ + Tetradecanoate (n-C14:0) in the periplasm. Lysophospholipase L1 (2-acylglycerophosphoglycerol, n-C14:0) (periplasm), encoded by tesA [b0494]. MetaNetX MNXR101156.
- H2O + Phosphatidylglycerol (ditetradecanoyl, n-C14:0) -> 2-Acyl-sn-glycero-3-phosphoglycerol (n-C14:0) + H+ + Tetradecanoate (n-C14:0) in the periplasm. Phospholipase A1 (phosphatidylglycerol, n-C14:0) (periplasm), encoded by pldA [b3821]. MetaNetX MNXR102982.
- 2 Phosphatidylglycerol (ditetradec-7-enoyl, n-C14:1) <-> Cardiolipin (tetratetradec-7-enoyl, n-C14:1) + Glycerol in the periplasm. Cardiolipin synthase (periplasmic, n-C14:1), encoded by clsB [b0789] or clsA [b1249]. MetaNetX MNXR96783.
- Cardiolipin (tetratetradec-7-enoyl, n-C14:1) + H2O -> H+ + 1,2-ditetradec-7-enoyl-sn-glycerol 3-phosphate + Phosphatidylglycerol (ditetradec-7-enoyl, n-C14:1) in the periplasm. Cardiolipin hydrolase (periplasm, n-C14:1), no gene assigned. MetaNetX MNXR96776.
- H2O + 1,2-ditetradec-7-enoyl-sn-glycerol 3-phosphate -> 1,2-Diacyl-sn-glycerol (ditetradec-7-enoyl, n-C14:1) + Phosphate in the periplasm. Phosphatidate phosphatase (periplasmic, n-C14:1), encoded by pgpB [b1278]. MetaNetX MNXR102349.
- H2O + 1,2-ditetradec-7-enoyl-sn-glycerol 3-phosphate -> 1-tetradec-7-enoyl-sn-glycerol 3-phosphate + H+ + Tetradecenoate (n-C14:1) in the periplasm. Phospholipase A2 (phosphatidate, n-C14:1) (periplasm) (EC 3.1.1.4), encoded by pldA [b3821]. MetaNetX MNXR102991.
- 1-tetradec-7-enoyl-sn-glycerol 3-phosphate + H2O -> Glycerol 3-phosphate + H+ + Tetradecenoate (n-C14:1) in the periplasm. Lysophospholipase L1 (2-acylglycerophosphotidate, n-C14:1) (periplasm) (EC 3.1.1.5), encoded by tesA [b0494]. MetaNetX MNXR101143.
- H2O + 1,2-ditetradec-7-enoyl-sn-glycerol 3-phosphate -> 2-tetradec-7-enoyl-sn-glycerol 3-phosphate + Tetradecenoate (n-C14:1) in the periplasm. Phospholipase A1 (phosphatidate, n-C14:1) (periplasm) (EC 3.1.1.32), encoded by pldA [b3821]. MetaNetX MNXR102969.
- H2O + Phosphatidylglycerol (ditetradec-7-enoyl, n-C14:1) -> 1-Acyl-sn-glycero-3-phosphoglycerol (n-C14:1) + H+ + Tetradecenoate (n-C14:1) in the periplasm. Phospholipase A2 (phosphatidylglycerol, n-C14:1) (periplasm), encoded by pldA [b3821]. MetaNetX MNXR103005.
- 1-Acyl-sn-glycero-3-phosphoglycerol (n-C14:1) + H2O -> Glycerophosphoglycerol + H+ + Tetradecenoate (n-C14:1) in the periplasm. Lysophospholipase L1 (2-acylglycerophosphoglycerol, n-C14:1) (periplasm), encoded by tesA [b0494]. MetaNetX MNXR101157.
- H2O + Phosphatidylglycerol (ditetradec-7-enoyl, n-C14:1) -> 2-Acyl-sn-glycero-3-phosphoglycerol (n-C14:1) + H+ + Tetradecenoate (n-C14:1) in the periplasm. Phospholipase A1 (phosphatidylglycerol, n-C14:1) (periplasm), encoded by pldA [b3821]. MetaNetX MNXR102983.
- 2 Phosphatidylglycerol (dihexadecanoyl, n-C16:0) <-> Cardiolipin (tetrahexadecanoyl, n-C16:0) + Glycerol in the periplasm. Cardiolipin synthase (periplasmic, n-C16:0), encoded by clsA [b1249] or clsB [b0789]. MetaNetX MNXR96784.
- Cardiolipin (tetrahexadecanoyl, n-C16:0) + H2O -> H+ + 1,2-dihexadecanoyl-sn-glycerol 3-phosphate + Phosphatidylglycerol (dihexadecanoyl, n-C16:0) in the periplasm. Cardiolipin hydrolase (periplasm, n-C16:0), no gene assigned. MetaNetX MNXR96777.
- H2O + 1,2-dihexadecanoyl-sn-glycerol 3-phosphate -> 1,2-Diacyl-sn-glycerol (dihexadecanoyl, n-C16:0) + Phosphate in the periplasm. Phosphatidate phosphatase (periplasmic, n-C16:0) (EC 3.1.3.4), encoded by pgpB [b1278]. MetaNetX MNXR102350.
- H2O + 1,2-dihexadecanoyl-sn-glycerol 3-phosphate -> 1-hexadecanoyl-sn-glycerol 3-phosphate + H+ + Hexadecanoate (n-C16:0) in the periplasm. Phospholipase A2 (phosphatidate, n-C16:0) (periplasm) (EC 3.1.1.4), encoded by pldA [b3821]. MetaNetX MNXR102992.
- 1-hexadecanoyl-sn-glycerol 3-phosphate + H2O -> Glycerol 3-phosphate + H+ + Hexadecanoate (n-C16:0) in the periplasm. Lysophospholipase L1 (2-acylglycerophosphotidate, n-C16:0) (periplasm) (EC 3.1.1.5), encoded by tesA [b0494]. MetaNetX MNXR101144.
- H2O + 1,2-dihexadecanoyl-sn-glycerol 3-phosphate -> 2-hexadecanoyl-sn-glycerol 3-phosphate + Hexadecanoate (n-C16:0) in the periplasm. Phospholipase A1 (phosphatidate, n-C16:0) (periplasm) (EC 3.1.1.32), encoded by pldA [b3821]. MetaNetX MNXR102970.
- Applipoprotein + Phosphatidylglycerol (dihexadecanoyl, n-C16:0) -> 2-Acyl-sn-glycero-3-phosphoglycerol (n-C16:0) + Lipoprotein in the periplasm. Apolipoprotein N-acyltransferase (phosphatidylglycerol, periplasm), encoded by lpp [b1677] and lnt [b0657]. MetaNetX MNXR95784.
- H2O + Phosphatidylglycerol (dihexadecanoyl, n-C16:0) -> 1-Acyl-sn-glycero-3-phosphoglycerol (n-C16:0) + H+ + Hexadecanoate (n-C16:0) in the periplasm. Phospholipase A2 (phosphatidylglycerol, n-C16:0) (periplasm), encoded by pldA [b3821]. MetaNetX MNXR103006.
- 1-Acyl-sn-glycero-3-phosphoglycerol (n-C16:0) + H2O -> Glycerophosphoglycerol + H+ + Hexadecanoate (n-C16:0) in the periplasm. Lysophospholipase L1 (2-acylglycerophosphoglycerol, n-C16:0) (periplasm), encoded by tesA [b0494]. MetaNetX MNXR101158.
- H2O + Phosphatidylglycerol (dihexadecanoyl, n-C16:0) -> 2-Acyl-sn-glycero-3-phosphoglycerol (n-C16:0) + H+ + Hexadecanoate (n-C16:0) in the periplasm. Phospholipase A1 (phosphatidylglycerol, n-C16:0) (periplasm), encoded by pldA [b3821]. MetaNetX MNXR102984.
- 2 Phosphatidylglycerol (dihexadec-9-enoyl, n-C16:1) <-> Cardiolipin (tetrahexadec-9-enoyl, n-C16:1) + Glycerol in the periplasm. Cardiolipin synthase (periplasmic, n-C16:1), encoded by clsB [b0789] or clsA [b1249]. MetaNetX MNXR96786.
- Cardiolipin (tetrahexadec-9-enoyl, n-C16:1) + H2O -> H+ + 1,2-dihexadec-9-enoyl-sn-glycerol 3-phosphate + Phosphatidylglycerol (dihexadec-9-enoyl, n-C16:1) in the periplasm. Cardiolipin hydrolase (periplasm, n-C16:1), no gene assigned. MetaNetX MNXR96778.
- H2O + 1,2-dihexadec-9-enoyl-sn-glycerol 3-phosphate -> 1,2-Diacyl-sn-glycerol (dihexadec-9-enoyl, n-C16:1) + Phosphate in the periplasm. Phosphatidate phosphatase (periplasmic, n-C16:1), encoded by pgpB [b1278]. MetaNetX MNXR102353.
- H2O + 1,2-dihexadec-9-enoyl-sn-glycerol 3-phosphate -> 1-hexadec-9-enoyl-sn-glycerol 3-phosphate + H+ + Hexadecenoate (n-C16:1) in the periplasm. Phospholipase A2 (phosphatidate, n-C16:1) (periplasm), encoded by pldA [b3821]. MetaNetX MNXR102993.
- 1-hexadec-9-enoyl-sn-glycerol 3-phosphate + H2O -> Glycerol 3-phosphate + H+ + Hexadecenoate (n-C16:1) in the periplasm. Lysophospholipase L1 (2-acylglycerophosphotidate, n-C16:1) (periplasm), encoded by tesA [b0494]. MetaNetX MNXR101145.
- H2O + 1,2-dihexadec-9-enoyl-sn-glycerol 3-phosphate -> 2-hexadec-9-enoyl-sn-glycerol 3-phosphate + Hexadecenoate (n-C16:1) in the periplasm. Phospholipase A1 (phosphatidate, n-C16:1) (periplasm), encoded by pldA [b3821]. MetaNetX MNXR102971.
- H2O + Phosphatidylglycerol (dihexadec-9-enoyl, n-C16:1) -> 1-Acyl-sn-glycero-3-phosphoglycerol (n-C16:1) + H+ + Hexadecenoate (n-C16:1) in the periplasm. Phospholipase A2 (phosphatidylglycerol, n-C16:1) (periplasm), encoded by pldA [b3821]. MetaNetX MNXR103007.
- 1-Acyl-sn-glycero-3-phosphoglycerol (n-C16:1) + H2O -> Glycerophosphoglycerol + H+ + Hexadecenoate (n-C16:1) in the periplasm. Lysophospholipase L1 (2-acylglycerophosphoglycerol, n-C16:1) (periplasm), encoded by tesA [b0494]. MetaNetX MNXR101159.
- H2O + Phosphatidylglycerol (dihexadec-9-enoyl, n-C16:1) -> 2-Acyl-sn-glycero-3-phosphoglycerol (n-C16:1) + H+ + Hexadecenoate (n-C16:1) in the periplasm. Phospholipase A1 (phosphatidylglycerol, n-C16:1) (periplasm), encoded by pldA [b3821]. MetaNetX MNXR102985.
- 2 Phosphatidylglycerol (dioctadecanoyl, n-C18:0) <-> Cardiolipin (tetraoctadecanoyl, n-C18:0) + Glycerol in the periplasm. Cardiolipin synthase (periplasmic, n-C18:0), encoded by clsB [b0789] or clsA [b1249]. MetaNetX MNXR96787.
- Cardiolipin (tetraoctadecanoyl, n-C18:0) + H2O -> H+ + 1,2-dioctadecanoyl-sn-glycerol 3-phosphate + Phosphatidylglycerol (dioctadecanoyl, n-C18:0) in the periplasm. Cardiolipin hydrolase (periplasm, n-C18:0), no gene assigned. MetaNetX MNXR96779.
- H2O + 1,2-dioctadecanoyl-sn-glycerol 3-phosphate -> 1,2-Diacyl-sn-glycerol (dioctadecanoyl, n-C18:0) + Phosphate in the periplasm. Phosphatidate phosphatase (periplasmic, n-C18:0), encoded by pgpB [b1278]. MetaNetX MNXR102354.
- H2O + 1,2-dioctadecanoyl-sn-glycerol 3-phosphate -> 1-octadecanoyl-sn-glycerol 3-phosphate + H+ + Octadecanoate (n-C18:0) in the periplasm. Phospholipase A2 (phosphatidate, n-C18:0) (periplasm) (EC 3.1.1.4), encoded by pldA [b3821]. MetaNetX MNXR102994.
- 1-octadecanoyl-sn-glycerol 3-phosphate + H2O -> Glycerol 3-phosphate + H+ + Octadecanoate (n-C18:0) in the periplasm. Lysophospholipase L1 (2-acylglycerophosphotidate, n-C18:0) (periplasm) (EC 3.1.1.5), encoded by tesA [b0494]. MetaNetX MNXR101146.
- H2O + 1,2-dioctadecanoyl-sn-glycerol 3-phosphate -> 2-octadecanoyl-sn-glycerol 3-phosphate + Octadecanoate (n-C18:0) in the periplasm. Phospholipase A1 (phosphatidate, n-C18:0) (periplasm) (EC 3.1.1.32), encoded by pldA [b3821]. MetaNetX MNXR102972.
- H2O + Phosphatidylglycerol (dioctadecanoyl, n-C18:0) -> 1-Acyl-sn-glycero-3-phosphoglycerol (n-C18:0) + H+ + Octadecanoate (n-C18:0) in the periplasm. Phospholipase A2 (phosphatidylglycerol, n-C18:0) (periplasm), encoded by pldA [b3821]. MetaNetX MNXR103008.
- 1-Acyl-sn-glycero-3-phosphoglycerol (n-C18:0) + H2O -> Glycerophosphoglycerol + H+ + Octadecanoate (n-C18:0) in the periplasm. Lysophospholipase L1 (2-acylglycerophosphoglycerol, n-C18:0) (periplasm), encoded by tesA [b0494]. MetaNetX MNXR101160.
- H2O + Phosphatidylglycerol (dioctadecanoyl, n-C18:0) -> 2-Acyl-sn-glycero-3-phosphoglycerol (n-C18:0) + H+ + Octadecanoate (n-C18:0) in the periplasm. Phospholipase A1 (phosphatidylglycerol, n-C18:0) (periplasm), encoded by pldA [b3821]. MetaNetX MNXR102986.
- 2 Phosphatidylglycerol (dioctadec-11-enoyl, n-C18:1) <-> Cardiolipin (tetraoctadec-11-enoyl, n-C18:1) + Glycerol in the periplasm. Cardiolipin synthase (periplasmic, n-C18:1), encoded by clsA [b1249] or clsB [b0789]. MetaNetX MNXR96788.
- Cardiolipin (tetraoctadec-11-enoyl, n-C18:1) + H2O -> H+ + 1,2-dioctadec-11-enoyl-sn-glycerol 3-phosphate + Phosphatidylglycerol (dioctadec-11-enoyl, n-C18:1) in the periplasm. Cardiolipin hydrolase (periplasm, n-C18:1), no gene assigned. MetaNetX MNXR96780.
- H2O + 1,2-dioctadec-11-enoyl-sn-glycerol 3-phosphate -> 1,2-Diacyl-sn-glycerol (dioctadec-11-enoyl, n-C18:1) + Phosphate in the periplasm. Phosphatidate phosphatase (periplasmic, n-C18:1), encoded by pgpB [b1278]. MetaNetX MNXR102356.
- H2O + 1,2-dioctadec-11-enoyl-sn-glycerol 3-phosphate -> 1-octadec-11-enoyl-sn-glycerol 3-phosphate + H+ + Octadecenoate (n-C18:1) in the periplasm. Phospholipase A2 (phosphatidate, n-C18:1) (periplasm), encoded by pldA [b3821]. MetaNetX MNXR102995.
- 1-octadec-11-enoyl-sn-glycerol 3-phosphate + H2O -> Glycerol 3-phosphate + H+ + Octadecenoate (n-C18:1) in the periplasm. Lysophospholipase L1 (2-acylglycerophosphotidate, n-C18:1) (periplasm), encoded by tesA [b0494]. MetaNetX MNXR101147.
- H2O + 1,2-dioctadec-11-enoyl-sn-glycerol 3-phosphate -> 2-octadec-11-enoyl-sn-glycerol 3-phosphate + Octadecenoate (n-C18:1) in the periplasm. Phospholipase A1 (phosphatidate, n-C18:1) (periplasm), encoded by pldA [b3821]. MetaNetX MNXR102973.
- H2O + Phosphatidylglycerol (dioctadec-11-enoyl, n-C18:1) -> 2-Acyl-sn-glycero-3-phosphoglycerol (n-C18:1) + H+ + Octadecenoate (n-C18:1) in the periplasm. Phospholipase A1 (phosphatidylglycerol, n-C18:1) (periplasm), encoded by pldA [b3821]. MetaNetX MNXR102987.
- H2O + Phosphatidylglycerol (dioctadec-11-enoyl, n-C18:1) -> 1-Acyl-sn-glycero-3-phosphoglycerol (n-C18:1) + H+ + Octadecenoate (n-C18:1) in the periplasm. Phospholipase A2 (phosphatidylglycerol, n-C18:1) (periplasm), encoded by pldA [b3821]. MetaNetX MNXR103009.
- 1-Acyl-sn-glycero-3-phosphoglycerol (n-C18:1) + H2O -> Glycerophosphoglycerol + H+ + Octadecenoate (n-C18:1) in the periplasm. Lysophospholipase L1 (2-acylglycerophosphoglycerol, n-C18:1) (periplasm), encoded by tesA [b0494]. MetaNetX MNXR101161.
- H2O + Phosphatidylglycerol (didodecanoyl, n-C12:0) -> 2-Acyl-sn-glycero-3-phosphoglycerol (n-C12:0) + Dodecanoate (n-C12:0) + H+ in the periplasm. Phospholipase A1 (phosphatidylglycerol, n-C12:0) (periplasm), encoded by pldA [b3821]. MetaNetX MNXR102981.
- H2O + Phosphatidylglycerophosphate (ditetradecanoyl, n-C14:0) -> Phosphatidylglycerol (ditetradecanoyl, n-C14:0) + Phosphate in the periplasm. Phosphatidylglycerol phosphate phosphatase (periplasm, n-C14:0), encoded by pgpA [b0418] or pgpB [b1278]. MetaNetX MNXR102561.
- H2O + Phosphatidylethanolamine (didodecanoyl, n-C12:0) -> 1-Acyl-sn-glycero-3-phosphoethanolamine (n-C12:0) + Dodecanoate (n-C12:0) + H+ in the periplasm. Phospholipase A2 (phosphatidylethanolamine, n-C12:0) (periplasm), encoded by pldA [b3821]. MetaNetX MNXR102996.
- 1-Acyl-sn-glycero-3-phosphoethanolamine (n-C12:0) + H2O -> Dodecanoate (n-C12:0) + Sn-Glycero-3-phosphoethanolamine + H+ in the periplasm. Lysophospholipase L1 (2-acylglycerophosphoethanolamine, n-C12:0) (periplasm), encoded by tesA [b0494]. MetaNetX MNXR101148.
- Sn-Glycero-3-phosphoethanolamine + H2O -> Ethanolamine + Glycerol 3-phosphate + H+ in the periplasm. Glycerophosphodiester phosphodiesterase (Glycerophosphoethanolamine) (EC 3.1.4.46, 3.1.4.2), encoded by glpQ [b2239]. Rhea 29320, 29322; KEGG R01470; MetaNetX MNXR100411.
- H2O + Phosphatidylglycerophosphate (ditetradec-7-enoyl, n-C14:1) -> Phosphatidylglycerol (ditetradec-7-enoyl, n-C14:1) + Phosphate in the periplasm. Phosphatidylglycerol phosphate phosphatase (periplasm, n-C14:1), encoded by pgpA [b0418] or pgpB [b1278]. MetaNetX MNXR102562.
- H2O + Phosphatidylglycerophosphate (dihexadecanoyl, n-C16:0) -> Phosphatidylglycerol (dihexadecanoyl, n-C16:0) + Phosphate in the periplasm. Phosphatidylglycerol phosphate phosphatase (periplasm, n-C16:0) (EC 3.1.3.27), encoded by pgpA [b0418] or pgpB [b1278]. MetaNetX MNXR102563.
- H2O + Phosphatidylethanolamine (ditetradecanoyl, n-C14:0) -> 1-Acyl-sn-glycero-3-phosphoethanolamine (n-C14:0) + H+ + Tetradecanoate (n-C14:0) in the periplasm. Phospholipase A2 (phosphatidylethanolamine, n-C14:0) (periplasm), encoded by pldA [b3821]. MetaNetX MNXR102997.
- 1-Acyl-sn-glycero-3-phosphoethanolamine (n-C14:0) + H2O -> Sn-Glycero-3-phosphoethanolamine + H+ + Tetradecanoate (n-C14:0) in the periplasm. Lysophospholipase L1 (2-acylglycerophosphoethanolamine, n-C14:0) (periplasm), encoded by tesA [b0494]. MetaNetX MNXR101149.
- H2O + Phosphatidylglycerophosphate (dihexadec-9-enoyl, n-C16:1) -> Phosphatidylglycerol (dihexadec-9-enoyl, n-C16:1) + Phosphate in the periplasm. Phosphatidylglycerol phosphate phosphatase (periplasm, n-C16:1) (EC 3.1.3.27), encoded by pgpA [b0418] or pgpB [b1278]. MetaNetX MNXR102565.
- H2O + Phosphatidylethanolamine (ditetradec-7-enoyl, n-C14:1) -> 1-Acyl-sn-glycero-3-phosphoethanolamine (n-C14:1) + H+ + Tetradecenoate (n-C14:1) in the periplasm. Phospholipase A2 (phosphatidylethanolamine, n-C14:1) (periplasm), encoded by pldA [b3821]. MetaNetX MNXR102998.
- 1-Acyl-sn-glycero-3-phosphoethanolamine (n-C14:1) + H2O -> Sn-Glycero-3-phosphoethanolamine + H+ + Tetradecenoate (n-C14:1) in the periplasm. Lysophospholipase L1 (2-acylglycerophosphoethanolamine, n-C14:1) (periplasm), encoded by tesA [b0494]. MetaNetX MNXR101150.
- H2O + Phosphatidylethanolamine (dihexadecanoyl, n-C16:0) -> 1-Acyl-sn-glycero-3-phosphoethanolamine (n-C16:0) + H+ + Hexadecanoate (n-C16:0) in the periplasm. Phospholipase A2 (phosphatidylethanolamine, n-C16:0) (periplasm), encoded by pldA [b3821]. MetaNetX MNXR102999.
- 1-Acyl-sn-glycero-3-phosphoethanolamine (n-C16:0) + H2O -> Sn-Glycero-3-phosphoethanolamine + H+ + Hexadecanoate (n-C16:0) in the periplasm. Lysophospholipase L1 (2-acylglycerophosphoethanolamine, n-C16:0) (periplasm), encoded by tesA [b0494]. Rhea 40891, 40893; MetaNetX MNXR101151.
- H2O + Phosphatidylglycerophosphate (dioctadecanoyl, n-C18:0) -> Phosphatidylglycerol (dioctadecanoyl, n-C18:0) + Phosphate in the periplasm. Phosphatidylglycerol phosphate phosphatase (periplasm, n-C18:0) (EC 3.1.3.27), encoded by pgpB [b1278] or pgpA [b0418]. MetaNetX MNXR102566.
- H2O + Phosphatidylethanolamine (dihexadec-9enoyl, n-C16:1) -> 1-Acyl-sn-glycero-3-phosphoethanolamine (n-C16:1) + H+ + Hexadecenoate (n-C16:1) in the periplasm. Phospholipase A2 (phosphatidylethanolamine, n-C16:1) (periplasm), encoded by pldA [b3821]. MetaNetX MNXR103000.
- 1-Acyl-sn-glycero-3-phosphoethanolamine (n-C16:1) + H2O -> Sn-Glycero-3-phosphoethanolamine + H+ + Hexadecenoate (n-C16:1) in the periplasm. Lysophospholipase L1 (2-acylglycerophosphoethanolamine, n-C16:1) (periplasm), encoded by tesA [b0494]. MetaNetX MNXR101152.
- H2O + Phosphatidylethanolamine (dioctadecanoyl, n-C18:0) -> 1-Acyl-sn-glycero-3-phosphoethanolamine (n-C18:0) + H+ + Octadecanoate (n-C18:0) in the periplasm. Phospholipase A2 (phosphatidylethanolamine, n-C18:0) (periplasm), encoded by pldA [b3821]. MetaNetX MNXR143296.
- 1-Acyl-sn-glycero-3-phosphoethanolamine (n-C18:0) + H2O -> Sn-Glycero-3-phosphoethanolamine + H+ + Octadecanoate (n-C18:0) in the periplasm. Lysophospholipase L1 (2-acylglycerophosphoethanolamine, n-C18:0) (periplasm), encoded by tesA [b0494]. MetaNetX MNXR143196.
- H2O + Phosphatidylethanolamine (dioctadec-11-enoyl, n-C18:1) -> 1-Acyl-sn-glycero-3-phosphoethanolamine (n-C18:1) + H+ + Octadecenoate (n-C18:1) in the periplasm. Phospholipase A2 (phosphatidylethanolamine, n-C18:1) (periplasm), encoded by pldA [b3821]. MetaNetX MNXR103002.
- 1-Acyl-sn-glycero-3-phosphoethanolamine (n-C18:1) + H2O -> Sn-Glycero-3-phosphoethanolamine + H+ + Octadecenoate (n-C18:1) in the periplasm. Lysophospholipase L1 (2-acylglycerophosphoethanolamine, n-C18:1) (periplasm), encoded by tesA [b0494]. MetaNetX MNXR101154.
- H2O + Phosphatidylglycerophosphate (dioctadec-11-enoyl, n-C18:1) -> Phosphatidylglycerol (dioctadec-11-enoyl, n-C18:1) + Phosphate in the periplasm. Phosphatidylglycerol phosphate phosphatase (periplasm, n-C18:1) (EC 3.1.3.27), encoded by pgpB [b1278] or pgpA [b0418]. MetaNetX MNXR102567.
- H2O + Phosphatidylethanolamine (didodecanoyl, n-C12:0) -> 2-Acyl-sn-glycero-3-phosphoethanolamine (n-C12:0) + Dodecanoate (n-C12:0) + H+ in the periplasm. Phospholipase A1 (phosphatidylethanolamine, n-C12:0) (periplasm), encoded by pldA [b3821]. MetaNetX MNXR102974.
- H2O + Phosphatidylethanolamine (ditetradecanoyl, n-C14:0) -> 2-Acyl-sn-glycero-3-phosphoethanolamine (n-C14:0) + H+ + Tetradecanoate (n-C14:0) in the periplasm. Phospholipase A1 (phosphatidylethanolamine, n-C14:0) (periplasm), encoded by pldA [b3821]. MetaNetX MNXR102975.
- H2O + Phosphatidylethanolamine (ditetradec-7-enoyl, n-C14:1) -> 2-Acyl-sn-glycero-3-phosphoethanolamine (n-C14:1) + H+ + Tetradecenoate (n-C14:1) in the periplasm. Phospholipase A1 (phosphatidylethanolamine, n-C14:1) (periplasm), encoded by pldA [b3821]. MetaNetX MNXR102976.
- H2O + Phosphatidylethanolamine (dihexadecanoyl, n-C16:0) -> 2-Acyl-sn-glycero-3-phosphoethanolamine (n-C16:0) + H+ + Hexadecanoate (n-C16:0) in the periplasm. Phospholipase A1 (phosphatidylethanolamine, n-C16:0) (periplasm) (EC 3.1.1.32), encoded by pldA [b3821]. MetaNetX MNXR102977.
- H2O + Phosphatidylethanolamine (dihexadec-9enoyl, n-C16:1) -> 2-Acyl-sn-glycero-3-phosphoethanolamine (n-C16:1) + H+ + Hexadecenoate (n-C16:1) in the periplasm. Phospholipase A1 (phosphatidylethanolamine, n-C16:1) (periplasm), encoded by pldA [b3821]. MetaNetX MNXR102978.
- H2O + Phosphatidylethanolamine (dioctadecanoyl, n-C18:0) -> 2-Acyl-sn-glycero-3-phosphoethanolamine (n-C18:0) + H+ + Octadecanoate (n-C18:0) in the periplasm. Phospholipase A1 (phosphatidylethanolamine, n-C18:0) (periplasm) (EC 3.1.1.32), encoded by pldA [b3821]. MetaNetX MNXR102979.
- H2O + Phosphatidylethanolamine (dioctadec-11-enoyl, n-C18:1) -> 2-Acyl-sn-glycero-3-phosphoethanolamine (n-C18:1) + H+ + Octadecenoate (n-C18:1) in the periplasm. Phospholipase A1 (phosphatidylethanolamine, n-C18:1) (periplasm), encoded by pldA [b3821]. MetaNetX MNXR102980.